fluridone
Homo sapiens, Comparative Toxicogenomics Database, MeSH C013351

Interactions in context:
- fluridone inhibits the reaction [CCL2 protein results in increased secretion of Abscisic Acid] (PMID 24211328)
- fluridone inhibits the reaction [Lipopolysaccharides results in increased secretion of CCL2 protein] (PMID 24211328)
- fluridone inhibits the reaction [Lipopolysaccharides results in increased expression of PTGS2 mRNA] (PMID 24211328)
- fluridone inhibits the reaction [Lipopolysaccharides results in increased expression of PTGS2 protein] (PMID 24211328)

Effects on cell and tissue processes:
- fluridone inhibits the reaction [[PDGFB protein binds to PDGFB protein] which results in increased cell population proliferation], in Aorta, Muscle, Smooth, Cells, Cultured (PMID 24211328)
- fluridone affects protein import into nucleus, in Lymphocytes (PMID 24211328)
- fluridone affects protein import into nucleus, in Monocytes (PMID 24211328)
